A compound

Properties
  Formula: C14H8Cl4
  Exact mass: 315.9380
  Mol weight: 318.02

Reactions
  DDT <=> this compound + Hydrochloric acid (R04522, EC 4.5.1.1)
  this compound + H+ <=> 1-Chloro-2,2-bis(4'-chlorophenyl)ethylene + Cl- (R05268)
  this compound + NADH + H+ + Oxygen <=> cis-3-[2,2-Dichloro-1-(4-chlorophenyl)vinyl]-6-chlorocyclohexa-3,5-diene-1,2-diol + NAD+ (R05475, EC 1.14.12.-)
  this compound <=> 1-Chloro-2,2-bis(4'-chlorophenyl)ethylene + Cl- (R05497, EC 1.97.1.-)

Pathways
  Dioxin degradation (map00621)
  Microbial metabolism in diverse environments (map01120)
  Degradation of aromatic compounds (map01220)

Classification
  Endocrine disrupting compounds > Pesticides and herbicides > Organochlorine pesticides

Name of this compound: 1,1-Dichloro-2,2-bis(4-chlorophenyl)ethylene
KEGG compound C04596
Also called: 1,1-Dichloro-2,2-bis(4'-chlorophenyl)ethylene; DDE

Cross-references
  CAS: 72-55-9
  PubChem: 7193
  PDB-CCD: 6WS[PDBj]
  NIKKAJI: J2.817G
